Category: Hyperkeratosis of the palms and soles and esophageal papillomas
Organism: Homo sapiens
Source: DisGeNet, disease

Members (2):
- KRT16, TRPV3